Regulon: PhnF regulon
Organism: Rhizobium sp. NGR234
Source: RegPrecise 3
Regulator type: Transcription factor
Regulation mode: repressor
Size: 8 genes in 2 operons
Method: comparative genomics reconstruction; positions are relative to the first gene's start codon
Biological process: Phosphonate utilization
Regulator family: GntR/Others
Regulator locus tag: NGR_b21000
Regulog: PhnF - Rhizobiales

Regulated operons:
Operon phnG-phnH-phnI-phnJ-phnK-phnL-phnO
  Site: TTGTCTAGATCAATAGACAT at -34 (score 6.2)
  phnG (NGR_b21010): Methylphosphonate degradation complex, carbon-phosphorus lyase subunit PhnG
  phnH (NGR_b21020): Methylphosphonate degradation complex, carbon-phosphorus lyase subunit PhnH
  phnI (NGR_b21030): Methylphosphonate degradation complex, carbon-phosphorus lyase subunit PhnI
  phnJ (NGR_b21040): Methylphosphonate degradation complex, carbon-phosphorus lyase subunit PhnJ
  phnK (NGR_b21050): Methylphosphonate degradation complex, carbon-phosphorus lyase subunit PhnK
  phnL (NGR_b21060): Methylphosphonate degradation complex, carbon-phosphorus lyase subunit PhnL
  phnO (NGR_b21070): Aminoalkylphosphonic acid N-acetyltransferase
Operon phnF
  Site: ATGTCTATTGATCTAGACAA at -73 (score 6.2)
  phnF (NGR_b21000): Transcriptional regulator for phosphonate utilization, GntR family
